Caption: CaV2.2 model system to be tested by NK-1R activation. (A) Flow chart representing the signaling cascade used by SP to modulate N current. (B) Schematic of model to be tested: N channels consist of the pore-forming CaV2.2, which is made up of four homologous domains (I–IV) also referred to as pseudosubunits, α2δ-1, and a CaVβ. Palmitoylated CaVβ2a blocks endogenously liberated free AA from binding to CaV2.2's inhibitory sites after exposure of cells to SP. AA's enhancement site remains available and is shown here in the outer regions of CaV2.2, although the actual location of this site remains uncharacterized. (C) Topological organization of CaV2.2 showing the six transmembrane segments and pore loop (P) of each pseudosubunit. An intracellular linker tethers each pseudosubunit to the subsequent one. CaVβ binds the AID region on the I–II linker at a site (delineated by the dotted box) that overlaps with a binding site for Gβγ. (D) The amino acid deletions in the region proximal to the AID result in Bdel1 and Bdel2 mutant channels. (E) Cross-sectional views from the inner pore region of wt CaV2.2 and the two mutant channels. Sequential amino acid deletions in the IS6-AID segment of Bdel1 and Bdel2 are predicted to reorient CaVβ2a such that the two palmitoyl groups (small white circles) are displaced from their wt positions.
Paper: Orientation of palmitoylated CaVβ2a relative to CaV2.2 is critical for slow pathway modulation of N-type Ca2+ current by tachykinin receptor activation. Tora Mitra-Ganguli, et al. J Gen Physiol. 2009 Nov;134(5):385-396. PMC2768804, Figure 1
Pathway figure: CaV2.2 model system to be tested by NK-1R activation
